Transcription factor: MTA1 (metastasis associated 1)
Species: Homo sapiens
Database: CollecTRI
Content: signed transcription factor to target gene interactions collected from curated and text-mined resources

Activated targets (14):
- SNAI2 (snail family transcriptional repressor 2): GEREDB, SIGNOR, TRRUST; PMID 18719363
- SNAI1 (snail family transcriptional repressor 1): GEREDB, SIGNOR, TRRUST; PMID 18719363
- BCL2L1 (BCL2 like 1): TRRUST; PMID 11948399
- CXCL1 (C-X-C motif chemokine ligand 1): SIGNOR; PMID 18719363
- PAX5 (paired box 5): Pavlidis2021; PMID 17671180
- EGFR (epidermal growth factor receptor): TRRUST; PMID 11948399
- CDKN2A (cyclin dependent kinase inhibitor 2A): ExTRI, TRRUST; PMID 21555589
- NOS2 (nitric oxide synthase 2): ExTRI, TRRUST; PMID 20022949
- HDAC1 (histone deacetylase 1): GEREDB, TRRUST; PMID 16511565, 23791785
- SUMO2 (small ubiquitin like modifier 2): ExTRI, TRRUST; PMID 21965678
- BCAS3 (BCAS3 microtubule associated cell migration factor): ExTRI, TRRUST; PMID 16617102
- VEGFA (vascular endothelial growth factor A): ExTRI, NTNU curated; PMID 16969516
- HIF1A (hypoxia inducible factor 1 subunit alpha): GEREDB; PMID 18362831
- HMMR (hyaluronan mediated motility receptor): ExTRI, NTNU curated; PMID 22203674

Repressed targets (10):
- ESR1 (estrogen receptor 1): ExTRI, GEREDB, TRRUST; PMID 11146623, 12527756, 15226262, 24413532
- SMAD7 (SMAD family member 7): ExTRI, TRRUST; PMID 22841502
- RNF144A (ring finger protein 144A): ExTRI, TRRUST; PMID 22184113
- MTA3 (metastasis associated 1 family member 3): GEREDB, IntAct, SIGNOR, TRRUST; PMID 18719363, 26028330
- PTEN (phosphatase and tensin homolog): ExTRI, TRRUST; PMID 22700976
- BRCA1 (BRCA1 DNA repair associated): ExTRI, NTNU curated, TRRUST; PMID 17922032
- EPHA2 (EPH receptor A2): ExTRI, SIGNOR, TRRUST; PMID 22184117
- CDH1 (cadherin 1): ExTRI, GEREDB, SIGNOR, TRRUST; PMID 18719363, 24424621
- CDKN1A (cyclin dependent kinase inhibitor 1A): ExTRI, GEREDB; PMID 20071335
- SIX3 (SIX homeobox 3): ExTRI, GEREDB, NTNU curated; PMID 17666527

Targets with no sign in the literature, counted as activated by default (30):
- ALOX15 (arachidonate 15-lipoxygenase): TRRUST; PMID 19198625
- BLOC1S1 (biogenesis of lysosomal organelles complex 1 subunit 1): ExTRI; PMID 12639951
- BMAL1 (basic helix-loop-helix ARNT like 1): ExTRI; PMID 24089055
- CLOCK (clock circadian regulator): ExTRI; PMID 24089055
- COP1 (COP1 E3 ubiquitin ligase): ExTRI; PMID 19837670
- CRY1 (cryptochrome circadian regulator 1): ExTRI; PMID 24089055
- CXCL2 (C-X-C motif chemokine ligand 2): ExTRI; PMID 20702415
- EHMT2 (euchromatic histone lysine methyltransferase 2): IntAct; PMID 26028330
- FASLG (Fas ligand): ExTRI; PMID 24120950
- GNAI2 (G protein subunit alpha i2): GEREDB; PMID 20651739
- IL1B (interleukin 1 beta): ExTRI; PMID 20702415
- ITGB3BP (integrin subunit beta 3 binding protein): TRRUST; PMID 15254226
- LMO4 (LIM domain only 4): ExTRI; PMID 16288053
- MIR661 (microRNA 661): ExTRI; PMID 19584269
- MMP9 (matrix metallopeptidase 9): ExTRI, TRRUST; PMID 12431981
- MNAT1 (MNAT1 component of CDK activating kinase): TRRUST; PMID 12527756
- MTA1 (metastasis associated 1): ExTRI; PMID 20702415
- MYC (MYC proto-oncogene, bHLH transcription factor): TRRUST; PMID 12431981
- MYD88 (MYD88 innate immune signal transduction adaptor): ExTRI; PMID 20702415
- PIK3R1 (phosphoinositide-3-kinase regulatory subunit 1): ExTRI; PMID 22700976
- RHO (rhodopsin): ExTRI; PMID 17666527
- RRM2B (ribonucleotide reductase regulatory TP53 inducible subunit M2B): ExTRI, GEREDB; PMID 19837670
- SENP1 (SUMO specific peptidase 1): ExTRI; PMID 21965678
- TFF1 (trefoil factor 1): TRRUST; PMID 12431981
- TGM2 (transglutaminase 2): ExTRI, NTNU curated; PMID 21156794
- TH (tyrosine hydroxylase): ExTRI; PMID 21368136
- TNF (tumor necrosis factor): ExTRI; PMID 20702415
- TP53 (tumor protein p53): ExTRI; PMID 19837670
- VIM (vimentin): ExTRI; PMID 23371285
- WNT1 (Wnt family member 1): ExTRI; PMID 20682799
